antagonist of KipI
KEGG ortholog K06350
Symbol: kipA

[Functional classification]
- KEGG Orthology (KO) > Not Included in Pathway or Brite > Unclassified: signaling and cellular processes > Cell growth

[Genes in model organisms]
- Bacillus subtilis subsp. subtilis 168: kipA

[Cross-references]
- COG: COG1984

[References]
- Wang L et al. A novel histidine kinase inhibitor regulating development in Bacillus subtilis. Genes Dev 11:2569-79 (1997) PMID:9334321
